Organism: Homo sapiens

Regulation collected from pathway and interaction resources:
1. AR (Androgen receptor) regulates transcription of [this gene product] [HTRIdb; PMID 20610535]
2. FOXP3 (Forkhead box protein P3) regulates transcription of [this gene product] [HTRIdb; PMID 20554955]

Intercellular roles and location: cell surface, ecm, plasma membrane, receptor regulator, transmembrane, transmembrane predicted

Target: LYPD6B
Identifier: Q8NI32
Protein name: Ly6/PLAUR domain-containing protein 6B